L-threonine biosynthesis in Staphylococcus aureus (strain USA300 / TCH1516)

Class: Amino-acid biosynthesis

Sub-pathway: L-threonine from L-aspartate
Step 4 of 5: Homoserine kinase, gene thrB (USA300HOU_1275), UniProt A8Z213, EC 2.7.1.39
  L-homoserine + ATP = O-phospho-L-homoserine + ADP + H(+) [RHEA:13985]
  Location: Cytoplasm
  Evidence for the pathway: by sequence model
